ddx3x in wnt signaling and craniofacial development in Xenopus
Organism: Xenopus tropicalis
Type: Gene Ontology causal activity model
Gene products: ddx3x, rac1

Activities:
1. RNA helicase activity, enabled by ddx3x [morpholino experiment: PMID 33318149]
   is causally upstream of or within step 2 (post-transcriptional regulation of gene expression) [morpholino experiment: PMID 33318149]

2. post-transcriptional regulation of gene expression
   input: rac1 [PMID 33318149]

3. activity of ddx3x [transient rescue experiment: PMID 33318149]
   is causally upstream of or within step 4 (rac1 activity)

4. activity of rac1 [transient rescue experiment: PMID 33318149]
   is causally upstream of or within embryonic cranial skeleton morphogenesis [transient rescue experiment: PMID 33318149]

5. RNA helicase activity, enabled by ddx3x [transient rescue experiment: PMID 33318149]
   is causally upstream of or within step 6 (rac1 activity) [transient rescue experiment: PMID 33318149]

6. activity of rac1 [transient rescue experiment: PMID 33318149]
   is causally upstream of or within neural crest cell development [transient rescue experiment: PMID 33318149]

7. activity of ddx3x [transient rescue experiment: PMID 33318149]
   is causally upstream of or within step 8 (positive regulation of phosphatidylinositol 3-kinase/protein kinase B signal transduction) [transient rescue experiment: PMID 33318149]

8. positive regulation of phosphatidylinositol 3-kinase/protein kinase B signal transduction
   part of: Wnt signaling pathway (part of neural crest cell development) [PMID 33318149]